# IGSF8
Organism: Homo sapiens
Protein name: Immunoglobulin superfamily member 8

Receptors in cell-cell communication lists:
- KIR3DL2 (Killer cell immunoglobulin-like receptor 3DL2): listed by ConnectomeDB2025; PMID 38657602